Organism: Homo sapiens

Steps in order:

Step 1. 2-oxoglutarate + L-cysteine → L-glutamate + 3-mercaptopyruvate
Inputs: cys + 2-oxoglutarate
Outputs: glt + 3-mercaptopyruvate
Takes place in: cytosol
EC 2.6.1.3
Followed by: step 2

Step 2. hydrogen cyanide + 3-mercaptopyruvate → pyruvate + thiocyanate + H+
Inputs: hydrogen cyanide + 3-mercaptopyruvate
Outputs: H+ + thiocyanate + pyruvate
Takes place in: cytosol
Catalysed by: MST (MPST) [mitochondrial matrix] (EC 2.8.1.2)

Participating genes (1): MPST

These steps make up the pathway: L-cysteine degradation III
HumanCyc (Pathway Commons 12) PWY-5329

There are several degradation pathways for cysteine in mammals. The major route of cysteine degradation is most likely the oxidation of cysteine to 3-sulfinoalanine (see L-cysteine degradation I). However, cysteine can also be metabolized to pyruvate by 3-sulfinoalanine-independent pathways. These involve the cysteine desulfhydrase activity of cplx-5163 (see L-cysteine degradation II), or an initial direct transamination by enzrxn-13116 to form 3-mercaptopyruvate (this pathway) (PMID 3309559). Several enzymes catalyzing cysteine transamination have been isolated from mammalian tissues, but the relative or absolute importance of the various activities in vivo has not been established. While much of the activity in liver and kidney homogenates is attributable to mitochondrial enzrxn-9021, the contribution of this enzyme in vivo is unclear, since the Km for cysteine is 22 mM (PMID 7113743), a value about 100-fold greater than its physiological concentration. 3-mercaptopyruvate, the product of cysteine transamination, is efficiently converted to pyruvate and a reduced sulfur species by fl-mercaptopyruvate sulfurtransferase. The sulfur product formed depends on the composition of the medium, but it is probable that any reduced sulfur species formed in vivo is ultimately converted to sulfate (PMID 3309559).
References, PMID: 3309559